MNXR136677: N-Carbamyl-L-glutamate transport in via proton symport

Reaction: 2 PMF [side 1] + N-carbamoyl-L-glutamate [side 1] = 2 PMF [side 2] + N-carbamoyl-L-glutamate [side 2]
Mass and charge balanced. Transport between compartments.
Compounds:
- PMF (MNXM01; mnx:PMF), H, charge 1, SMILES [H+]
- N-carbamoyl-L-glutamate (MNXM5237; chebi:229697), C6H8N2O5, charge -2, SMILES NC(=O)N[C@@H](CCC(=O)[O-])C(=O)[O-]

The same reaction in each source database:
- ModelSEED rxn11406 (N-Carbamyl-L-glutamate transport in via proton symport): 2 H+ [outside] + N-Carbamyl-L-glutamate [outside] = 2 H+ [inside] + N-Carbamyl-L-glutamate [inside]
